MNXR130759: reaction in the MetaNetX namespace

Reaction: SEPPVRR-NH2 + Succinyl-YIKA = Succinyl-YIKASEPPVRR-NH2 + H2O
Not balanced or not checked.
Compounds:
- SEPPVRR-NH2 (MNXM162994; sabiorkM:26928)
- Succinyl-YIKA (MNXM169168; sabiorkM:26935)
- Succinyl-YIKASEPPVRR-NH2 (MNXM169169; sabiorkM:26936)
- H2O (WATER; mnx:WATER), H2O, charge 0, SMILES [H]O[H]
EC numbers: 3.4.21

The same reaction in each source database:
- SABIO-RK 11745: H2O + Succinyl-YIKASEPPVRR-NH2 = SEPPVRR-NH2 + Succinyl-YIKA
